MIBiG BGC0003048: tistrellabactin A, tistrellabactin B

Organism: Tistrella mobilis KA081020-065 (NCBI taxon 1110502)
Biosynthetic class: NRPS, Type I (release by macrolactonization [doi:10.1021/acs.jnatprod.3c00230])
Locus: CP003238, positions 345567-395282. Evidence linking the locus to the compound: Correlation of genomic and metabolomic data [PMID 37341506, doi:10.1021/acs.jnatprod.3c00230]
Annotation: completeness complete, quality high, entry pending.

Compounds
tistrellabactin A: C40H65N15O21, 1091.4479 Da; class Depsipeptide, Macrocyclic; SMILES N[C@H](CCC(N)=O)C(N[C@@H]1C(N[C@H](CCCN(O)N=O)C(N[C@@H](C(N[C@@H](C(N[C@H](C(N[C@@H](C(N[C@@H](CCCN(O)C(CC(O)C)=O)C(OC1)=O)=O)CC(N)=O)=O)[C@H](O)C(O)=O)=O)CCC(N)=O)=O)CCC(N)=O)=O)=O)=O; bioactivity: siderophore; structure evidence: NMR [doi:10.1021/acs.jnatprod.3c00230]; Mass spectrometry [doi:10.1021/acs.jnatprod.3c00230]
tistrellabactin B: C40H64N14O22, 1092.4320 Da; class Depsipeptide, Macrocyclic; SMILES N[C@H](CCC(N)=O)C(N[C@@H]1C(N[C@H](CCCN(O)N=O)C(N[C@@H](C(N[C@@H](C(N[C@H](C(N[C@@H](C(N[C@@H](CCCN(O)C(CC(O)C)=O)C(OC1)=O)=O)CC(O)=O)=O)[C@H](O)C(O)=O)=O)CCC(N)=O)=O)CCC(N)=O)=O)=O)=O; bioactivity: siderophore; structure evidence: NMR [doi:10.1021/acs.jnatprod.3c00230]; Mass spectrometry [doi:10.1021/acs.jnatprod.3c00230]

Genes, in cluster order
mbtH (TMO_b0320, AFK56328.1; 81 aa, + strand): MbtH-like protein. predicted role: biosynthetic, additional
TMO_b0321 (AFK56329.1; 209 aa, + strand): putative SyrP-like regulatory protein. predicted role: biosynthetic, additional; domain order TauD
TMO_b0322 (AFK56330.1; 476 aa, + strand): putative non-ribosomal peptide synthetase. predicted role: biosynthetic; domains GrbD
TMO_b0323 (AFK56331.1; 6469 aa, + strand): amino acid adenylation domain protein. predicted role: biosynthetic; domain order CAL_domain - Condensation_LCL - AMP-binding - PCP - Epimerization - Condensation_DCL - AMP-binding - PCP - Condensation_LCL - AMP-binding - PCP - Epimerization - Condensation_DCL - AMP-binding - PCP - Condensation_DCL
TMO_b0324 (AFK56332.1; 704 aa, + strand): PvdI. predicted role: biosynthetic; domain order PCP - Epimerization - TIGR01720
TMO_b0325 (AFK56333.1; 3894 aa, + strand): Linear gramicidin synthase subunit C. predicted role: biosynthetic; domain order Condensation_DCL - AMP-binding - PCP - Condensation_DCL - AMP-binding - PCP - Epimerization - Condensation_DCL - AMP-binding - PCP - Thioesterase
iucB (TMO_b0326, AFK56334.1; 343 aa, + strand): putative acetylase. predicted role: biosynthetic, additional
pvdA (TMO_b0327, AFK56335.1; 443 aa, + strand): L-ornithine 5-monooxygenase. predicted role: biosynthetic; domains Orn_monoox
fhuF (TMO_b0328, AFK56336.1; 256 aa, + strand): ferric iron reductase protein
TMO_b0329 (AFK56337.1; 124 aa, + strand): hypothetical protein
pvdQ (TMO_b0330, AFK56338.1; 515 aa, + strand): acyl-homoserine lactone acylase
TMO_b0331 (AFK56339.1; 809 aa, + strand): ferrichrome-iron transporter. predicted role: transport
fhuC (TMO_b0332, AFK56340.1; 264 aa, + strand): ABC transporter related protein. predicted role: transport
TMO_b0333 (AFK56341.1; 299 aa, + strand): periplasmic binding protein. predicted role: transport
fhuB (TMO_b0334, AFK56342.1; 682 aa, + strand): iron-hydroxamate transporter permease subunit. predicted role: transport
TMO_b0335 (AFK56343.1; 556 aa, + strand): pyoverdine ABC export system, permease/ATP-binding protein. predicted role: transport

References: PMID 37341506, doi:10.1021/acs.jnatprod.3c00230